Curated chemical-gene interactions, Comparative Toxicogenomics Database (part 12 of 37)
Organism: Homo sapiens

- CEBPA protein affects the reaction [the compound results in decreased expression of ITGA5 mRNA] (PMID 32623605)
- CEBPA protein affects the reaction [the compound results in decreased expression of SOX4 mRNA] (PMID 32623605)
- CEBPA protein affects the reaction [the compound results in increased expression of CFD mRNA] (PMID 32623605)
- CEBPA protein affects the reaction [the compound results in increased expression of CNTN1 mRNA] (PMID 32623605)
- CEBPA protein affects the reaction [the compound results in increased expression of CYP19A1 mRNA] (PMID 32623605)
- CEBPA protein affects the reaction [the compound results in increased expression of GRK4 mRNA] (PMID 32623605)
- CEBPA protein affects the reaction [the compound results in increased expression of HMOX1 mRNA] (PMID 32623605)
- CEBPA protein affects the reaction [the compound results in increased expression of LCN2 mRNA] (PMID 32623605)
- CEBPA protein affects the reaction [the compound results in increased expression of NRN1 mRNA] (PMID 32623605)
- CEBPA protein affects the reaction [the compound results in increased expression of PCK1 mRNA] (PMID 32623605)
- CEBPA protein affects the reaction [the compound results in increased expression of RUNX2 mRNA] (PMID 32623605)
- CEBPA protein affects the reaction [the compound results in increased expression of SLC2A4 mRNA] (PMID 32623605)
- CEBPA protein affects the reaction [the compound results in increased expression of TFAP2A mRNA] (PMID 32623605)
- CEBPA protein affects the reaction [the compound results in increased expression of THEMIS2 mRNA] (PMID 32623605)
- CEBPA protein affects the reaction [the compound results in increased expression of UCP1 mRNA] (PMID 32623605)
- CEBPA protein affects the reaction [the compound results in increased expression of VDR mRNA] (PMID 32623605)
- CEBPA protein affects the reaction [the compound results in increased expression of WT1 mRNA] (PMID 32623605)
- [NOG protein co-treated with the compound co-treated with dorsomorphin co-treated with 4-(5-benzo(1,3)dioxol-5-yl-4-pyridin-2-yl-1H-imidazol-2-yl)benzamide] results in increased expression of CEBPB mRNA (PMID 27188386)
- [NOG protein co-treated with the compound co-treated with dorsomorphin co-treated with 4-(5-benzo(1,3)dioxol-5-yl-4-pyridin-2-yl-1H-imidazol-2-yl)benzamide] results in increased expression of CEBPD mRNA (PMID 27188386)
- [Hydralazine co-treated with the compound] results in increased expression of CEL mRNA (PMID 17183730)
- [NOG protein co-treated with the compound co-treated with dorsomorphin co-treated with 4-(5-benzo(1,3)dioxol-5-yl-4-pyridin-2-yl-1H-imidazol-2-yl)benzamide] results in increased expression of CELF2 mRNA (PMID 27188386)
- [NOG protein co-treated with the compound co-treated with dorsomorphin co-treated with 4-(5-benzo(1,3)dioxol-5-yl-4-pyridin-2-yl-1H-imidazol-2-yl)benzamide] results in increased expression of CELF4 mRNA (PMID 27188386)
- [NOG protein co-treated with the compound co-treated with dorsomorphin co-treated with 4-(5-benzo(1,3)dioxol-5-yl-4-pyridin-2-yl-1H-imidazol-2-yl)benzamide] results in decreased expression of CEMIP2 mRNA (PMID 27188386)
- [Hydralazine co-treated with the compound] results in increased expression of CENPN mRNA (PMID 17183730)
- [NOG protein co-treated with the compound co-treated with dorsomorphin co-treated with 4-(5-benzo(1,3)dioxol-5-yl-4-pyridin-2-yl-1H-imidazol-2-yl)benzamide] results in decreased expression of CENPV mRNA (PMID 27188386)
- [NOG protein co-treated with the compound co-treated with dorsomorphin co-treated with 4-(5-benzo(1,3)dioxol-5-yl-4-pyridin-2-yl-1H-imidazol-2-yl)benzamide] results in increased expression of CENPW mRNA (PMID 27188386)
- [NOG protein co-treated with the compound co-treated with dorsomorphin co-treated with 4-(5-benzo(1,3)dioxol-5-yl-4-pyridin-2-yl-1H-imidazol-2-yl)benzamide] results in increased expression of CEP126 mRNA (PMID 27188386)
- [NOG protein co-treated with the compound co-treated with dorsomorphin co-treated with 4-(5-benzo(1,3)dioxol-5-yl-4-pyridin-2-yl-1H-imidazol-2-yl)benzamide] results in increased expression of CEP15 mRNA (PMID 27188386)
- [NOG protein co-treated with the compound co-treated with dorsomorphin co-treated with 4-(5-benzo(1,3)dioxol-5-yl-4-pyridin-2-yl-1H-imidazol-2-yl)benzamide] results in increased expression of CEP44 mRNA (PMID 27188386)
- [NOG protein co-treated with the compound co-treated with dorsomorphin co-treated with 4-(5-benzo(1,3)dioxol-5-yl-4-pyridin-2-yl-1H-imidazol-2-yl)benzamide] results in decreased expression of CEP68 mRNA (PMID 27188386)
- [NOG protein co-treated with the compound co-treated with dorsomorphin co-treated with 4-(5-benzo(1,3)dioxol-5-yl-4-pyridin-2-yl-1H-imidazol-2-yl)benzamide] results in decreased expression of CEP70 mRNA (PMID 27188386)
- [NOG protein co-treated with the compound co-treated with dorsomorphin co-treated with 4-(5-benzo(1,3)dioxol-5-yl-4-pyridin-2-yl-1H-imidazol-2-yl)benzamide] results in increased expression of CEP85L mRNA (PMID 27188386)
- [NOG protein co-treated with the compound co-treated with dorsomorphin co-treated with 4-(5-benzo(1,3)dioxol-5-yl-4-pyridin-2-yl-1H-imidazol-2-yl)benzamide] results in decreased expression of CERK mRNA (PMID 27188386)
- [Hydralazine co-treated with the compound] results in increased expression of CERS5 mRNA (PMID 17183730)
- [NOG protein co-treated with the compound co-treated with dorsomorphin co-treated with 4-(5-benzo(1,3)dioxol-5-yl-4-pyridin-2-yl-1H-imidazol-2-yl)benzamide] results in increased expression of CFAP20DC mRNA (PMID 27188386)
- [NOG protein co-treated with the compound co-treated with dorsomorphin co-treated with 4-(5-benzo(1,3)dioxol-5-yl-4-pyridin-2-yl-1H-imidazol-2-yl)benzamide] results in decreased expression of CFAP263 mRNA (PMID 27188386)
- [Hydralazine co-treated with the compound] results in increased expression of CFAP300 mRNA (PMID 17183730)
- [NOG protein co-treated with the compound co-treated with dorsomorphin co-treated with 4-(5-benzo(1,3)dioxol-5-yl-4-pyridin-2-yl-1H-imidazol-2-yl)benzamide] results in increased expression of CFAP300 mRNA (PMID 27188386)
- [NOG protein co-treated with the compound co-treated with dorsomorphin co-treated with 4-(5-benzo(1,3)dioxol-5-yl-4-pyridin-2-yl-1H-imidazol-2-yl)benzamide] results in increased expression of CFAP44 mRNA (PMID 27188386)
- [NOG protein co-treated with the compound co-treated with dorsomorphin co-treated with 4-(5-benzo(1,3)dioxol-5-yl-4-pyridin-2-yl-1H-imidazol-2-yl)benzamide] results in increased expression of CFAP46 mRNA (PMID 27188386)
- [NOG protein co-treated with the compound co-treated with dorsomorphin co-treated with 4-(5-benzo(1,3)dioxol-5-yl-4-pyridin-2-yl-1H-imidazol-2-yl)benzamide] results in increased expression of CFAP69 mRNA (PMID 27188386)
- [NOG protein co-treated with the compound co-treated with dorsomorphin co-treated with 4-(5-benzo(1,3)dioxol-5-yl-4-pyridin-2-yl-1H-imidazol-2-yl)benzamide] results in decreased expression of CFAP91 mRNA (PMID 27188386)
- [NOG protein co-treated with the compound co-treated with dorsomorphin co-treated with 4-(5-benzo(1,3)dioxol-5-yl-4-pyridin-2-yl-1H-imidazol-2-yl)benzamide] results in increased expression of CFAP92 mRNA (PMID 27188386)
- [NOG protein co-treated with the compound co-treated with dorsomorphin co-treated with 4-(5-benzo(1,3)dioxol-5-yl-4-pyridin-2-yl-1H-imidazol-2-yl)benzamide] results in increased expression of CFAP95 mRNA (PMID 27188386)
- [NOG protein co-treated with the compound co-treated with dorsomorphin co-treated with 4-(5-benzo(1,3)dioxol-5-yl-4-pyridin-2-yl-1H-imidazol-2-yl)benzamide] results in decreased expression of CFAP97 mRNA (PMID 27188386)
- [NOG protein co-treated with the compound co-treated with dorsomorphin co-treated with 4-(5-benzo(1,3)dioxol-5-yl-4-pyridin-2-yl-1H-imidazol-2-yl)benzamide] results in increased expression of CFD mRNA (PMID 27188386)
- [NOG protein co-treated with the compound co-treated with dorsomorphin co-treated with 4-(5-benzo(1,3)dioxol-5-yl-4-pyridin-2-yl-1H-imidazol-2-yl)benzamide] results in increased expression of CFDP1 mRNA (PMID 27188386)
- [NOG protein co-treated with the compound co-treated with dorsomorphin co-treated with 4-(5-benzo(1,3)dioxol-5-yl-4-pyridin-2-yl-1H-imidazol-2-yl)benzamide] results in decreased expression of CFLAR mRNA (PMID 27188386)
- [NOG protein co-treated with the compound co-treated with dorsomorphin co-treated with 4-(5-benzo(1,3)dioxol-5-yl-4-pyridin-2-yl-1H-imidazol-2-yl)benzamide] results in increased expression of CFTR mRNA (PMID 27188386)
- [NOG protein co-treated with the compound co-treated with dorsomorphin co-treated with 4-(5-benzo(1,3)dioxol-5-yl-4-pyridin-2-yl-1H-imidazol-2-yl)benzamide] results in increased expression of CGA mRNA (PMID 27188386)
- the compound inhibits the reaction [Colforsin results in increased expression of CGB1 mRNA] (PMID 37385477)
- the compound inhibits the reaction [Colforsin results in increased secretion of CGB1 protein] (PMID 37385477)
- cobaltous chloride inhibits the reaction [the compound promotes the reaction [Colforsin results in increased expression of CGB3 mRNA]] (PMID 38296531)
- the compound promotes the reaction [Colforsin results in increased expression of CGB3 mRNA] (PMID 38296531)
- the compound promotes the reaction [Colforsin results in increased expression of CGB3 protein] (PMID 38296531)
- [NOG protein co-treated with the compound co-treated with dorsomorphin co-treated with 4-(5-benzo(1,3)dioxol-5-yl-4-pyridin-2-yl-1H-imidazol-2-yl)benzamide] results in increased expression of CGN mRNA (PMID 27188386)
- [NOG protein co-treated with the compound co-treated with dorsomorphin co-treated with 4-(5-benzo(1,3)dioxol-5-yl-4-pyridin-2-yl-1H-imidazol-2-yl)benzamide] results in increased expression of CGNL1 mRNA (PMID 27188386)
- [NOG protein co-treated with the compound co-treated with dorsomorphin co-treated with 4-(5-benzo(1,3)dioxol-5-yl-4-pyridin-2-yl-1H-imidazol-2-yl)benzamide] results in increased expression of CHAC2 mRNA (PMID 27188386)
- [Hydralazine co-treated with the compound] results in increased expression of CHCHD10 mRNA (PMID 17183730)
- [NOG protein co-treated with the compound co-treated with dorsomorphin co-treated with 4-(5-benzo(1,3)dioxol-5-yl-4-pyridin-2-yl-1H-imidazol-2-yl)benzamide] results in increased expression of CHCHD10 mRNA (PMID 27188386)
- [Hydralazine co-treated with the compound] results in increased expression of CHCHD2 mRNA (PMID 17183730)
- [NOG protein co-treated with the compound co-treated with dorsomorphin co-treated with 4-(5-benzo(1,3)dioxol-5-yl-4-pyridin-2-yl-1H-imidazol-2-yl)benzamide] results in increased expression of CHCHD4 mRNA (PMID 27188386)
- [NOG protein co-treated with the compound co-treated with dorsomorphin co-treated with 4-(5-benzo(1,3)dioxol-5-yl-4-pyridin-2-yl-1H-imidazol-2-yl)benzamide] results in increased expression of CHCHD7 mRNA (PMID 27188386)
- [Hydralazine co-treated with the compound] results in increased expression of CHD2 mRNA (PMID 17183730)
- [NOG protein co-treated with the compound co-treated with dorsomorphin co-treated with 4-(5-benzo(1,3)dioxol-5-yl-4-pyridin-2-yl-1H-imidazol-2-yl)benzamide] results in decreased expression of CHD2 mRNA (PMID 27188386)
- [NOG protein co-treated with the compound co-treated with dorsomorphin co-treated with 4-(5-benzo(1,3)dioxol-5-yl-4-pyridin-2-yl-1H-imidazol-2-yl)benzamide] results in decreased expression of CHDH mRNA (PMID 27188386)
- [NOG protein co-treated with the compound co-treated with dorsomorphin co-treated with 4-(5-benzo(1,3)dioxol-5-yl-4-pyridin-2-yl-1H-imidazol-2-yl)benzamide] results in increased expression of CHGB mRNA (PMID 27188386)
- [NOG protein co-treated with the compound co-treated with dorsomorphin co-treated with 4-(5-benzo(1,3)dioxol-5-yl-4-pyridin-2-yl-1H-imidazol-2-yl)benzamide] results in decreased expression of CHI3L1 mRNA (PMID 27188386)
- [NOG protein co-treated with the compound co-treated with dorsomorphin co-treated with 4-(5-benzo(1,3)dioxol-5-yl-4-pyridin-2-yl-1H-imidazol-2-yl)benzamide] results in decreased expression of CHIT1 mRNA (PMID 27188386)
- [NOG protein co-treated with the compound co-treated with dorsomorphin co-treated with 4-(5-benzo(1,3)dioxol-5-yl-4-pyridin-2-yl-1H-imidazol-2-yl)benzamide] results in increased expression of CHL1 mRNA (PMID 27188386)
- [NOG protein co-treated with the compound co-treated with dorsomorphin co-treated with 4-(5-benzo(1,3)dioxol-5-yl-4-pyridin-2-yl-1H-imidazol-2-yl)benzamide] results in increased expression of CHL1-AS2 mRNA (PMID 27188386)
- [NOG protein co-treated with the compound co-treated with dorsomorphin co-treated with 4-(5-benzo(1,3)dioxol-5-yl-4-pyridin-2-yl-1H-imidazol-2-yl)benzamide] results in increased expression of CHM mRNA (PMID 27188386)
- [NOG protein co-treated with the compound co-treated with dorsomorphin co-treated with 4-(5-benzo(1,3)dioxol-5-yl-4-pyridin-2-yl-1H-imidazol-2-yl)benzamide] results in increased expression of CHMP3 mRNA (PMID 27188386)
- [Hydralazine co-treated with the compound] results in increased expression of CHMP5 mRNA (PMID 17183730)
- [Hydralazine co-treated with the compound] results in increased expression of CHN2 mRNA (PMID 17183730)
- [NOG protein co-treated with the compound co-treated with dorsomorphin co-treated with 4-(5-benzo(1,3)dioxol-5-yl-4-pyridin-2-yl-1H-imidazol-2-yl)benzamide] results in increased expression of CHN2 mRNA (PMID 27188386)
- [NOG protein co-treated with the compound co-treated with dorsomorphin co-treated with 4-(5-benzo(1,3)dioxol-5-yl-4-pyridin-2-yl-1H-imidazol-2-yl)benzamide] results in increased expression of CHODL mRNA (PMID 27188386)
- [NOG protein co-treated with the compound co-treated with dorsomorphin co-treated with 4-(5-benzo(1,3)dioxol-5-yl-4-pyridin-2-yl-1H-imidazol-2-yl)benzamide] results in increased expression of CHPT1 mRNA (PMID 27188386)
- [NOG protein co-treated with the compound co-treated with dorsomorphin co-treated with 4-(5-benzo(1,3)dioxol-5-yl-4-pyridin-2-yl-1H-imidazol-2-yl)benzamide] results in increased expression of CHRM3 mRNA (PMID 27188386)
- [Hydralazine co-treated with the compound] results in increased expression of CHRNA1 mRNA (PMID 17183730)
- [NOG protein co-treated with the compound co-treated with dorsomorphin co-treated with 4-(5-benzo(1,3)dioxol-5-yl-4-pyridin-2-yl-1H-imidazol-2-yl)benzamide] results in increased expression of CHRNA3 mRNA (PMID 27188386)
- [Hydralazine co-treated with the compound] results in increased expression of CHST13 mRNA (PMID 17183730)
- [NOG protein co-treated with the compound co-treated with dorsomorphin co-treated with 4-(5-benzo(1,3)dioxol-5-yl-4-pyridin-2-yl-1H-imidazol-2-yl)benzamide] results in increased expression of CHST15 mRNA (PMID 27188386)
- [NOG protein co-treated with the compound co-treated with dorsomorphin co-treated with 4-(5-benzo(1,3)dioxol-5-yl-4-pyridin-2-yl-1H-imidazol-2-yl)benzamide] results in increased expression of CHST2 mRNA (PMID 27188386)
- [NOG protein co-treated with the compound co-treated with dorsomorphin co-treated with 4-(5-benzo(1,3)dioxol-5-yl-4-pyridin-2-yl-1H-imidazol-2-yl)benzamide] results in increased expression of CHST6 mRNA (PMID 27188386)
- [NOG protein co-treated with the compound co-treated with dorsomorphin co-treated with 4-(5-benzo(1,3)dioxol-5-yl-4-pyridin-2-yl-1H-imidazol-2-yl)benzamide] results in increased expression of CHST9 mRNA (PMID 27188386)
- [NOG protein co-treated with the compound co-treated with dorsomorphin co-treated with 4-(5-benzo(1,3)dioxol-5-yl-4-pyridin-2-yl-1H-imidazol-2-yl)benzamide] results in increased expression of CHSY1 mRNA (PMID 27188386)
- [NOG protein co-treated with the compound co-treated with dorsomorphin co-treated with 4-(5-benzo(1,3)dioxol-5-yl-4-pyridin-2-yl-1H-imidazol-2-yl)benzamide] results in increased expression of CHSY3 mRNA (PMID 27188386)
- [NOG protein co-treated with the compound co-treated with dorsomorphin co-treated with 4-(5-benzo(1,3)dioxol-5-yl-4-pyridin-2-yl-1H-imidazol-2-yl)benzamide] results in decreased expression of CIART mRNA (PMID 27188386)
- [Hydralazine co-treated with the compound] results in increased expression of CIB1 mRNA (PMID 17183730)
- [NOG protein co-treated with the compound co-treated with dorsomorphin co-treated with 4-(5-benzo(1,3)dioxol-5-yl-4-pyridin-2-yl-1H-imidazol-2-yl)benzamide] results in increased expression of CIB1 mRNA (PMID 27188386)
- [NOG protein co-treated with the compound co-treated with dorsomorphin co-treated with 4-(5-benzo(1,3)dioxol-5-yl-4-pyridin-2-yl-1H-imidazol-2-yl)benzamide] results in increased expression of CIMAP3 mRNA (PMID 27188386)
- [NOG protein co-treated with the compound co-treated with dorsomorphin co-treated with 4-(5-benzo(1,3)dioxol-5-yl-4-pyridin-2-yl-1H-imidazol-2-yl)benzamide] results in decreased expression of CIMIP2B mRNA (PMID 27188386)
- [NOG protein co-treated with the compound co-treated with dorsomorphin co-treated with 4-(5-benzo(1,3)dioxol-5-yl-4-pyridin-2-yl-1H-imidazol-2-yl)benzamide] results in decreased expression of CIRBP mRNA (PMID 27188386)
- [NOG protein co-treated with the compound co-treated with dorsomorphin co-treated with 4-(5-benzo(1,3)dioxol-5-yl-4-pyridin-2-yl-1H-imidazol-2-yl)benzamide] results in increased expression of CISD1 mRNA (PMID 27188386)
- [NOG protein co-treated with the compound co-treated with dorsomorphin co-treated with 4-(5-benzo(1,3)dioxol-5-yl-4-pyridin-2-yl-1H-imidazol-2-yl)benzamide] results in decreased expression of CIT mRNA (PMID 27188386)
- [NOG protein co-treated with the compound co-treated with dorsomorphin co-treated with 4-(5-benzo(1,3)dioxol-5-yl-4-pyridin-2-yl-1H-imidazol-2-yl)benzamide] results in decreased expression of CKAP2 mRNA (PMID 27188386)
- [Hydralazine co-treated with the compound] results in increased expression of CLASP2 mRNA (PMID 17183730)
- [Hydralazine co-treated with the compound] results in increased expression of CLCN5 mRNA (PMID 17183730)
- [NOG protein co-treated with the compound co-treated with dorsomorphin co-treated with 4-(5-benzo(1,3)dioxol-5-yl-4-pyridin-2-yl-1H-imidazol-2-yl)benzamide] results in increased expression of CLCN5 mRNA (PMID 27188386)
- [NOG protein co-treated with the compound co-treated with dorsomorphin co-treated with 4-(5-benzo(1,3)dioxol-5-yl-4-pyridin-2-yl-1H-imidazol-2-yl)benzamide] results in increased expression of CLDN10 mRNA (PMID 27188386)
- [NOG protein co-treated with the compound co-treated with dorsomorphin co-treated with 4-(5-benzo(1,3)dioxol-5-yl-4-pyridin-2-yl-1H-imidazol-2-yl)benzamide] results in increased expression of CLDN11 mRNA (PMID 27188386)
- [NOG protein co-treated with the compound co-treated with dorsomorphin co-treated with 4-(5-benzo(1,3)dioxol-5-yl-4-pyridin-2-yl-1H-imidazol-2-yl)benzamide] results in increased expression of CLDN23 mRNA (PMID 27188386)
- [NOG protein co-treated with the compound co-treated with dorsomorphin co-treated with 4-(5-benzo(1,3)dioxol-5-yl-4-pyridin-2-yl-1H-imidazol-2-yl)benzamide] results in increased expression of CLDN4 mRNA (PMID 27188386)
- [NOG protein co-treated with the compound co-treated with dorsomorphin co-treated with 4-(5-benzo(1,3)dioxol-5-yl-4-pyridin-2-yl-1H-imidazol-2-yl)benzamide] results in increased expression of CLDN6 mRNA (PMID 27188386)
- [NOG protein co-treated with the compound co-treated with dorsomorphin co-treated with 4-(5-benzo(1,3)dioxol-5-yl-4-pyridin-2-yl-1H-imidazol-2-yl)benzamide] results in increased expression of CLDN7 mRNA (PMID 27188386)
- [NOG protein co-treated with the compound co-treated with dorsomorphin co-treated with 4-(5-benzo(1,3)dioxol-5-yl-4-pyridin-2-yl-1H-imidazol-2-yl)benzamide] results in increased expression of CLEC11A mRNA (PMID 27188386)
- [NOG protein co-treated with the compound co-treated with dorsomorphin co-treated with 4-(5-benzo(1,3)dioxol-5-yl-4-pyridin-2-yl-1H-imidazol-2-yl)benzamide] results in decreased expression of CLEC18A mRNA (PMID 27188386)
- [NOG protein co-treated with the compound co-treated with dorsomorphin co-treated with 4-(5-benzo(1,3)dioxol-5-yl-4-pyridin-2-yl-1H-imidazol-2-yl)benzamide] results in increased expression of CLIC4 mRNA (PMID 27188386)
- [NOG protein co-treated with the compound co-treated with dorsomorphin co-treated with 4-(5-benzo(1,3)dioxol-5-yl-4-pyridin-2-yl-1H-imidazol-2-yl)benzamide] results in increased expression of CLIC5 mRNA (PMID 27188386)
- [NOG protein co-treated with the compound co-treated with dorsomorphin co-treated with 4-(5-benzo(1,3)dioxol-5-yl-4-pyridin-2-yl-1H-imidazol-2-yl)benzamide] results in increased expression of CLIC6 mRNA (PMID 27188386)
- [NOG protein co-treated with the compound co-treated with dorsomorphin co-treated with 4-(5-benzo(1,3)dioxol-5-yl-4-pyridin-2-yl-1H-imidazol-2-yl)benzamide] results in decreased expression of CLIP1 mRNA (PMID 27188386)
- [NOG protein co-treated with the compound co-treated with dorsomorphin co-treated with 4-(5-benzo(1,3)dioxol-5-yl-4-pyridin-2-yl-1H-imidazol-2-yl)benzamide] results in decreased expression of CLIP3 mRNA (PMID 27188386)
- [NOG protein co-treated with the compound co-treated with dorsomorphin co-treated with 4-(5-benzo(1,3)dioxol-5-yl-4-pyridin-2-yl-1H-imidazol-2-yl)benzamide] results in decreased expression of CLP1 mRNA (PMID 27188386)
- [NOG protein co-treated with the compound co-treated with dorsomorphin co-treated with 4-(5-benzo(1,3)dioxol-5-yl-4-pyridin-2-yl-1H-imidazol-2-yl)benzamide] results in increased expression of CLSTN2 mRNA (PMID 27188386)
- [NOG protein co-treated with the compound co-treated with dorsomorphin co-treated with 4-(5-benzo(1,3)dioxol-5-yl-4-pyridin-2-yl-1H-imidazol-2-yl)benzamide] results in increased expression of CLTB mRNA (PMID 27188386)
- [NOG protein co-treated with the compound co-treated with dorsomorphin co-treated with 4-(5-benzo(1,3)dioxol-5-yl-4-pyridin-2-yl-1H-imidazol-2-yl)benzamide] results in decreased expression of CLTRN mRNA (PMID 27188386)
- [NOG protein co-treated with the compound co-treated with dorsomorphin co-treated with 4-(5-benzo(1,3)dioxol-5-yl-4-pyridin-2-yl-1H-imidazol-2-yl)benzamide] results in decreased expression of CLVS1 mRNA (PMID 27188386)
- [NOG protein co-treated with the compound co-treated with dorsomorphin co-treated with 4-(5-benzo(1,3)dioxol-5-yl-4-pyridin-2-yl-1H-imidazol-2-yl)benzamide] results in increased expression of CLXN mRNA (PMID 27188386)
- [Hydralazine co-treated with the compound] results in increased expression of CLYBL mRNA (PMID 17183730)
- [NOG protein co-treated with the compound co-treated with dorsomorphin co-treated with 4-(5-benzo(1,3)dioxol-5-yl-4-pyridin-2-yl-1H-imidazol-2-yl)benzamide] results in increased expression of CLYBL mRNA (PMID 27188386)
- [NOG protein co-treated with the compound co-treated with dorsomorphin co-treated with 4-(5-benzo(1,3)dioxol-5-yl-4-pyridin-2-yl-1H-imidazol-2-yl)benzamide] results in decreased expression of CMTM5 mRNA (PMID 27188386)
- [NOG protein co-treated with the compound co-treated with dorsomorphin co-treated with 4-(5-benzo(1,3)dioxol-5-yl-4-pyridin-2-yl-1H-imidazol-2-yl)benzamide] results in increased expression of CMTM7 mRNA (PMID 27188386)
- [NOG protein co-treated with the compound co-treated with dorsomorphin co-treated with 4-(5-benzo(1,3)dioxol-5-yl-4-pyridin-2-yl-1H-imidazol-2-yl)benzamide] results in decreased expression of CNKSR2 mRNA (PMID 27188386)
- [NOG protein co-treated with the compound co-treated with dorsomorphin co-treated with 4-(5-benzo(1,3)dioxol-5-yl-4-pyridin-2-yl-1H-imidazol-2-yl)benzamide] results in increased expression of CNMD mRNA (PMID 27188386)
- [NOG protein co-treated with the compound co-treated with dorsomorphin co-treated with 4-(5-benzo(1,3)dioxol-5-yl-4-pyridin-2-yl-1H-imidazol-2-yl)benzamide] results in increased expression of CNNM2 mRNA (PMID 27188386)
- [Hydralazine co-treated with the compound] results in increased expression of CNNM3 mRNA (PMID 17183730)
- [NOG protein co-treated with the compound co-treated with dorsomorphin co-treated with 4-(5-benzo(1,3)dioxol-5-yl-4-pyridin-2-yl-1H-imidazol-2-yl)benzamide] results in decreased expression of CNOT3 mRNA (PMID 27188386)
- [NOG protein co-treated with the compound co-treated with dorsomorphin co-treated with 4-(5-benzo(1,3)dioxol-5-yl-4-pyridin-2-yl-1H-imidazol-2-yl)benzamide] results in decreased expression of CNOT4 mRNA (PMID 27188386)
- [NOG protein co-treated with the compound co-treated with dorsomorphin co-treated with 4-(5-benzo(1,3)dioxol-5-yl-4-pyridin-2-yl-1H-imidazol-2-yl)benzamide] results in increased expression of CNOT6L mRNA (PMID 27188386)
- [NOG protein co-treated with the compound co-treated with dorsomorphin co-treated with 4-(5-benzo(1,3)dioxol-5-yl-4-pyridin-2-yl-1H-imidazol-2-yl)benzamide] results in increased expression of CNRIP1 mRNA (PMID 27188386)
- [NOG protein co-treated with the compound co-treated with dorsomorphin co-treated with 4-(5-benzo(1,3)dioxol-5-yl-4-pyridin-2-yl-1H-imidazol-2-yl)benzamide] results in increased expression of CNTFR-AS1 mRNA (PMID 27188386)
- [NOG protein co-treated with the compound co-treated with dorsomorphin co-treated with 4-(5-benzo(1,3)dioxol-5-yl-4-pyridin-2-yl-1H-imidazol-2-yl)benzamide] results in increased expression of CNTLN mRNA (PMID 27188386)
- [NOG protein co-treated with the compound co-treated with dorsomorphin co-treated with 4-(5-benzo(1,3)dioxol-5-yl-4-pyridin-2-yl-1H-imidazol-2-yl)benzamide] results in increased expression of CNTN1 mRNA (PMID 27188386)
- [NOG protein co-treated with the compound co-treated with dorsomorphin co-treated with 4-(5-benzo(1,3)dioxol-5-yl-4-pyridin-2-yl-1H-imidazol-2-yl)benzamide] results in decreased expression of CNTN2 mRNA (PMID 27188386)
- [NOG protein co-treated with the compound co-treated with dorsomorphin co-treated with 4-(5-benzo(1,3)dioxol-5-yl-4-pyridin-2-yl-1H-imidazol-2-yl)benzamide] results in decreased expression of CNTNAP2 mRNA (PMID 27188386)
- [NOG protein co-treated with the compound co-treated with dorsomorphin co-treated with 4-(5-benzo(1,3)dioxol-5-yl-4-pyridin-2-yl-1H-imidazol-2-yl)benzamide] results in decreased expression of CNTNAP3 mRNA (PMID 27188386)
- [NOG protein co-treated with the compound co-treated with dorsomorphin co-treated with 4-(5-benzo(1,3)dioxol-5-yl-4-pyridin-2-yl-1H-imidazol-2-yl)benzamide] results in increased expression of COA1 mRNA (PMID 27188386)
- [Hydralazine co-treated with the compound] results in increased expression of COA3 mRNA (PMID 17183730)
- [NOG protein co-treated with the compound co-treated with dorsomorphin co-treated with 4-(5-benzo(1,3)dioxol-5-yl-4-pyridin-2-yl-1H-imidazol-2-yl)benzamide] results in increased expression of COBL mRNA (PMID 27188386)
- [NOG protein co-treated with the compound co-treated with dorsomorphin co-treated with 4-(5-benzo(1,3)dioxol-5-yl-4-pyridin-2-yl-1H-imidazol-2-yl)benzamide] results in increased expression of COBLL1 mRNA (PMID 27188386)
- [Hydralazine co-treated with the compound] results in increased expression of COG5 mRNA (PMID 17183730)
- [NOG protein co-treated with the compound co-treated with dorsomorphin co-treated with 4-(5-benzo(1,3)dioxol-5-yl-4-pyridin-2-yl-1H-imidazol-2-yl)benzamide] results in increased expression of COL11A1 mRNA (PMID 27188386)
- [NOG protein co-treated with the compound co-treated with dorsomorphin co-treated with 4-(5-benzo(1,3)dioxol-5-yl-4-pyridin-2-yl-1H-imidazol-2-yl)benzamide] results in increased expression of COL11A2 mRNA (PMID 27188386)
- [NOG protein co-treated with the compound co-treated with dorsomorphin co-treated with 4-(5-benzo(1,3)dioxol-5-yl-4-pyridin-2-yl-1H-imidazol-2-yl)benzamide] results in increased expression of COL12A1 mRNA (PMID 27188386)
- [NOG protein co-treated with the compound co-treated with dorsomorphin co-treated with 4-(5-benzo(1,3)dioxol-5-yl-4-pyridin-2-yl-1H-imidazol-2-yl)benzamide] results in increased expression of COL13A1 mRNA (PMID 27188386)
- [NOG protein co-treated with the compound co-treated with dorsomorphin co-treated with 4-(5-benzo(1,3)dioxol-5-yl-4-pyridin-2-yl-1H-imidazol-2-yl)benzamide] results in increased expression of COL14A1 mRNA (PMID 27188386)
- [Hydralazine co-treated with the compound] results in increased expression of COL1A1 mRNA (PMID 17183730)
- [NOG protein co-treated with the compound co-treated with dorsomorphin co-treated with 4-(5-benzo(1,3)dioxol-5-yl-4-pyridin-2-yl-1H-imidazol-2-yl)benzamide] results in increased expression of COL1A1 mRNA (PMID 27188386)
- [NOG protein co-treated with the compound co-treated with dorsomorphin co-treated with 4-(5-benzo(1,3)dioxol-5-yl-4-pyridin-2-yl-1H-imidazol-2-yl)benzamide] results in increased expression of COL1A2 mRNA (PMID 27188386)
- [NOG protein co-treated with the compound co-treated with dorsomorphin co-treated with 4-(5-benzo(1,3)dioxol-5-yl-4-pyridin-2-yl-1H-imidazol-2-yl)benzamide] results in increased expression of COL21A1 mRNA (PMID 27188386)
- [NOG protein co-treated with the compound co-treated with dorsomorphin co-treated with 4-(5-benzo(1,3)dioxol-5-yl-4-pyridin-2-yl-1H-imidazol-2-yl)benzamide] results in increased expression of COL23A1 mRNA (PMID 27188386)
- [NOG protein co-treated with the compound co-treated with dorsomorphin co-treated with 4-(5-benzo(1,3)dioxol-5-yl-4-pyridin-2-yl-1H-imidazol-2-yl)benzamide] results in decreased expression of COL4A3 mRNA (PMID 27188386)
- [Hydralazine co-treated with the compound] results in increased expression of COL4A6 mRNA (PMID 17183730)
- [NOG protein co-treated with the compound co-treated with dorsomorphin co-treated with 4-(5-benzo(1,3)dioxol-5-yl-4-pyridin-2-yl-1H-imidazol-2-yl)benzamide] results in decreased expression of COL4A6 mRNA (PMID 27188386)
- [NOG protein co-treated with the compound co-treated with dorsomorphin co-treated with 4-(5-benzo(1,3)dioxol-5-yl-4-pyridin-2-yl-1H-imidazol-2-yl)benzamide] results in increased expression of COL5A1 mRNA (PMID 27188386)

Compound: Valproic Acid (MeSH D014635)
